Organism: Sodalis glossinidius (strain morsitans)

Sub-pathway: (R)-lactate from methylglyoxal
Step 2 of 2: Hydroxyacylglutathione hydrolase, gene gloB (SG0589), UniProt Q2NVG1, EC 3.1.2.6
  an S-(2-hydroxyacyl)glutathione + H2O = a 2-hydroxy carboxylate + glutathione + H(+) [RHEA:21864]
  Cofactors: Zn(2+)
  Function: Thiolesterase that catalyzes the hydrolysis of S-D-lactoyl-glutathione to form glutathione and D-lactic acid.
  Evidence for the pathway: by sequence model

Pathway: methylglyoxal degradation (secondary metabolite metabolism) in Sodalis glossinidius (strain morsitans).
